An enzyme

Reaction:
- 2 nitric oxide + 2 O2 + NAD(P)H = 2 nitrate + NAD(P)+ + H+

Reactions in KEGG:
- 2 Nitric oxide + 2 Oxygen + NADH + H+ <=> 2 Nitrate + NAD+ (R05724)
- 2 Nitric oxide + 2 Oxygen + NADPH + H+ <=> 2 Nitrate + NADP+ (R05725)

Substrates:
- nitric oxide; O2; NADH; NADPH

Products:
- nitrate; NAD+; NADP+; H+

This enzyme is nitric oxide dioxygenase.
EC 1.14.12.17
Class: Oxidoreductases > Acting on paired donors, with incorporation or reduction of molecular oxygen > With NADH or NADPH as one donor, and incorporation of two atoms of oxygen into the other donor
Systematic name: nitric oxide,NAD(P)H:oxygen oxidoreductase

Comment:
- A flavohemoglobin (FAD). It has been proposed that FAD functions as the electron carrier from NADPH to the ferric heme cofactor

Orthologs:
- nitric oxide dioxygenase (hmp, YHB1, K05916): budding yeast YHB1; E. coli hmp

History:
- EC 1.14.12.17 created 2000

References:
- Gardner PR et al. Constitutive and adaptive detoxification of nitric oxide in Escherichia coli. Role of nitric-oxide dioxygenase in the protection of aconitase. J Biol Chem 273:26528-33 (1998) PMID:9756889
- Gardner PR et al. Nitric oxide dioxygenase: an enzymic function for flavohemoglobin. Proc Natl Acad Sci U S A 95:10378-83 (1998) PMID:9724711
